Siderophore biosynthesis in Staphylococcus aureus (strain Newman)

Class: Siderophore biosynthesis

Member: N-(2-amino-2-carboxyethyl)-L-glutamate synthase, gene sbnA (NWMN_0060), UniProt A6QDA0, EC 2.5.1.140
  O-phospho-L-serine + L-glutamate => N-[(2S)-2-amino-2-carboxyethyl]-L-glutamate + phosphate + H(+) [RHEA:52384] PMID:24485762, PMID:26794841
  Cofactors: pyridoxal 5'-phosphate
  Function: Catalyzes the synthesis of N-((2S)-2-amino-2-carboxyethyl)-L-glutamate (ACEGA) from O-phospho-L-serine and L-glutamate. Involved in the biosynthesis of L-2,3-diaminopropionic acid (L-Dap), a precursor of staphyloferrin B and antibiotics.
  Evidence for the pathway: experimental (PMID:21906287)
